A compound

[Properties]
- Formula: C6H7NO4S
- Exact mass: 189.0096
- Mol weight: 189.19

Name of this compound: 2-Pyridyl hydroxymethane sulfonic acid
KEGG compound C11327

[Cross-references]
- PubChem: 13502
- ChEBI: 1274
- J-GLOBAL: J2.774.120G
